esculetin biosynthesis

Organism: Arabidopsis thaliana
Source: AraCyc 15.0

Identifier: PWY-5349
Pathway class: Coumarin Biosynthesis
Linked pathways: caffeate -> free phenylpropanoid acid biosynthesis
Evidence: experimental
References: PMID 13806518

Summary:
ARACYC

The presence of this pathway in Arabidopsis has been inferred based on the observation of esculetin in Arabidopsis metabolite profiles (Sumner L, personal communication).

METACYC 

Esculetin is a common coumarin that may form nonenzymatically from caffeic acid[PMID 13806518]. Nevertheless, enzymatic catalysis has been observed with a phenolase from Saxifraga stolonifera. Further involvement of enzymes beyond phenolase has not been determined. The isomerization reactions are likely spontaneous, while involvement of enzymes in hydroxylation and dehydroxylation reactions remains uncertain. As neither caffeate or esculetin have been reported from S. stolonifera, this pathway is likely relevant only for other plant species.

Reactions in order:
1. trans-caffeoyl-CoA + 2-oxoglutarate + oxygen => 2,4,6-trihydroxycinnamoyl-CoA + succinate + CO2 (EC 1.14.11; RXN-16762)
   no enzyme is linked to this step in the database
2. 2,4,6-trihydroxycinnamoyl-CoA => esculetin + coenzyme A (RXN-16763)
   no enzyme is linked to this step in the database
